TAF1
Organism: Homo sapiens
Modification: phosphorylation
Protein name: Transcription initiation factor TFIID subunit 1

Substrates and sites (the sources may list a subunit or partner of the modifying enzyme):
1. GTF2A1: Ser241 [HPRD, KEA; PMID 11278496]; Ser242 [HPRD, KEA; PMID 11278496]; Ser277 [HPRD, KEA; PMID 11278496, 18452278]; Ser280 [HPRD, KEA, PhosphoSite, SIGNOR, dbPTM, phosphoELM; PMID 11278496]; Ser281 [HPRD, KEA, PhosphoSite, SIGNOR, dbPTM, phosphoELM; PMID 11278496]; Ser282 [HPRD, KEA; PMID 11278496, 18452278]; Ser316 [HPRD, KEA, PhosphoSite, SIGNOR, dbPTM, phosphoELM; PMID 11278496, 18452278, 17081983]; Ser321 [HPRD, KEA, PhosphoSite, SIGNOR, dbPTM, phosphoELM; PMID 11278496, 18452278, 17081983]
2. TAF7: Ser264 [PhosphoSite]
3. TP53: Thr55 [HPRD, PhosphoSite, REACH, RLIMS-P, SIGNOR, Sparser, dbPTM, phosphoELM; PMID 15053879, 20124405, 24289924, 26029824, 26226012, 27326393, 28673515, 29556568, 34315458]